Reaction: Acetyl-CoA + Aniline <-> Coenzyme A + N-Acetylarylamine (SABIO-RK)

Escherichia coli: N-hydroxyarylamine O-acetyltransferase (EC 2.3.1.118).
  Aniline + Acetyl-CoA => N-Acetylarylamine + Coenzyme A; rate law Ping Pong Bi Bi; recombinant; pH 7.4, 37 °C; Km(Aniline) 0.00055 M, Vmax 1.5e-06 mol s^-1 g^-1, concentration(Aniline) 0 to 0.002 M, concentration(Acetyl-CoA) 0.0005 M, Vmax/Km(Aniline) 0.002667 l g^-1 s^-1
Ovis aries: N-hydroxyarylamine O-acetyltransferase (EC 2.3.1.118). Source: Arylamine N-acetyltransferase and arylalkylamine N-acetyltransferase in the mammalian pineal gland (PMID 6469990).
  Acetyl-CoA + Aniline => Coenzyme A + N-Acetylarylamine; tissue pineal gland; pH 6.8, 37 °C; Km(Aniline) 0.0038 ± 0.000342 M, concentration(Acetyl-CoA) 0.001 M, Vmax 6.25e-08 ± 4e-09 mol s^-1 g^-1
Rattus norvegicus: N-hydroxyarylamine O-acetyltransferase (EC 2.3.1.118), Nat1 (P50297), Nat2 (P50298). Source: Arylamine N-acetyltransferase and arylalkylamine N-acetyltransferase in the mammalian pineal gland (PMID 6469990).
  Acetyl-CoA + Aniline => N-Acetylarylamine + Coenzyme A; tissue pineal gland; pH 6.8, 37 °C; concentration(Acetyl-CoA) 0.001 M, Km(Aniline) 0.00065 ± 6e-05 M, Vmax 1.317e-08 ± 2e-09 mol s^-1 g^-1